Network: Mannose type O-glycan biosynthesis, FKTN to LARGE
KEGG network element N00699, Homo sapiens
Type: Reference

[Definition]
G13092+CDP-Rib-ol -- FKTN >> FKRP >> TMEM5 >> B4GAT1 >> LARGE1/2 -> G13099

[Steps]
(1) G13092+CDP-Rib-ol (Phospho-core M3+CDP-ribitol) is converted or moved to G13099 ((GalNAc)1 (GlcA)2 (GlcNAc)1 (Man)1 (Rib-ol)2 (Xyl)2 (*)1 (P)3 (Ser/Thr)1) by FKTN, then FKRP, then TMEM5 (RXYLT1), then B4GAT1, then LARGE1/2 (LARGE1+LARGE2).

[Metabolites]
- Phospho-core M3 (G13092)
- CDP-ribitol (C00789)
- G13099

[Genes]
- FKTN; fukutin (GeneID 2218)
- FKRP; fukutin related protein (GeneID 79147)
- TMEM5; ribitol xylosyltransferase 1 (GeneID 10329)
- B4GAT1; beta-1,4-glucuronyltransferase 1 (GeneID 11041)
- LARGE1; LARGE xylosyl- and glucuronyltransferase 1 (GeneID 9215)
- LARGE2; LARGE xylosyl- and glucuronyltransferase 2 (GeneID 120071)

[Network maps]
- O-Glycan biosynthesis (nt06013)

[Pathways]
- Mannose type O-glycan biosynthesis (hsa00515)
